Essential functions of mitochondrial dynamics in immune cells
The essential functions of mitochondrial dynamics in immune cells. Jia-Huan Xie, et al. Cell Mol Immunol. 2020 Jul;17(7):712-721. PMC7331746, F3

Different roles of mitochondrial dynamics in macrophages. a Mitochondrial dynamics are involved in the polarization of macrophages to satisfy their different metabolic demands. M1 macrophages require increased glycolysis, and M2 macrophages require increased fatty acid oxidation and oxidative phosphorylation. Therefore, fragmented mitochondria were produced in M1 macrophages by increasing mitochondrial fission mediated by DRP1, while elongated mitochondria were produced by mitochondrial fusion in M2 macrophages. b In BMDMs, MIGA2 deficiency promoted mitochondrial fission and inhibited fusion to increase the production of IL-12 via the parkin-CHIP-IRF1 signaling pathway. c Mitochondrial dynamics induced NLRP3 inflammasome formation via different signaling pathways in BMDMs. Mitochondrial fusion provided elongated mitochondria to facilitate the interaction of NLRP3, MFN2, and MAVS for the activation of the NLRP3 inflammasome after RNA virus infection. However, mitochondrial fission promoted the activation of the NLRP3 inflammasome by increasing mitochondrial damage and suppressed the activation of the NLRP3 inflammasome by decreasing the interaction of NLRP3 and ASC in different conditions. Mitochondrial transport also promoted the activation of the NLRP3 inflammasome by creating optimal sites for the interaction of NLRP3 and ASC. Mitophagy eliminated damaged mitochondria to suppress the activation of the NLRP3 inflammasome. d Mitochondrial fission induced by exposure to apoptotic cells (AC) in macrophages was essential for AC corpse degradation and vesicular trafficking, which were necessary for continued efferocytosis

Possible Homo sapiens genes, matched automatically to the figure's text: IFNG, MFN2, CD40, IL4R, CD163, IRF1
